Comparative Transcriptomics Suggests Early Modifications by Vintec® in Grapevine Trunk of Hormonal Signaling and Secondary Metabolism Biosynthesis in Response to Phaeomoniella chlamydospora and Phaeoacremonium minimum
Comparative Transcriptomics Suggests Early Modifications by Vintec® in Grapevine Trunk of Hormonal Signaling and Secondary Metabolism Biosynthesis in Response to Phaeomoniella chlamydospora and Phaeoacremonium minimum. Ana Romeo-Oliván, et al. Front Microbiol. 2022;13:898356. PMC9152730, F5

Schematic representation of stilbene biosynthesis (Adapted from KEGG Pathways). The heatmap represent the expression profile of the identified DEGs associated to the ENTREZ IDs of the enzymes implicated in this biosynthesis pathway. The color key represents the log2 relative gene expression values. Each line represents one gene, and each column represents one condition.
